OptFlux repository model iWV1314: Arginine and proline metabolism
Organism: an organism that the file does not name
62 reactions and 47 genes.

- S-adenosyl-L-methionine_C15H22N6O5S <-> S-adenosylmethioninamine_C14H23N6O3S + CO2_CO2 in the cytosol. S-adenosylmethionine decarboxylase (EC 4.1.1.50), encoded by AO090102000577.
- putrescine_C4H12N2 + S-adenosylmethioninamine_C14H23N6O3S -> 5'-S-methyl-5'-thioadenosine_C11H15N5O3S + spermidine_C7H19N3 in the cytosol. Spermidine synthase (EC 2.5.1.16), encoded by AO090012000528.
- spermidine_C7H19N3 + S-adenosylmethioninamine_C14H23N6O3S -> 5'-S-methyl-5'-thioadenosine_C11H15N5O3S + spermine_C10H26N4 in the cytosol. Spermidine synthase (EC 2.5.1.22), encoded by AO090012000528.
- ubiquinone [mitochondria] + spermidine_C7H19N3 [cytosol] -> trimethylenediamine_C3H10N2 [cytosol] + ubiquinol [mitochondria]. Deoxyhypusine synthase (EC 1.5.99.6), encoded by AO090003001350.
- L-1-pyrroline-3-hydroxy-5-carboxylate_C5H7NO3 + NADPH_C21H30N7O17P3 -> NADP(+)_C21H28N7O17P3 + trans-4-hydroxy-L-proline_C5H9NO3 in the cytosol. Pyrroline-5-carboxylate reductase (EC 1.5.1.2), encoded by AO090012000119.
- L-1-pyrroline-3-hydroxy-5-carboxylate_C5H7NO3 + NADH_C21H29N7O14P2 -> trans-4-hydroxy-L-proline_C5H9NO3 + NAD(+)_C21H27N7O14P2 in the cytosol. Pyrroline-5-carboxylate reductase (EC 1.5.1.2), encoded by AO090206000124.
- L-1-pyrroline-3-hydroxy-5-carboxylate_C5H7NO3 + NADH_C21H29N7O14P2 -> trans-4-hydroxy-L-proline_C5H9NO3 + NAD(+)_C21H27N7O14P2 in the cytosol. Pyrroline-5-carboxylate reductase (EC 1.5.1.2), encoded by AO090005000035.
- L-1-pyrroline-3-hydroxy-5-carboxylate_C5H7NO3 + NADH_C21H29N7O14P2 -> trans-4-hydroxy-L-proline_C5H9NO3 + NAD(+)_C21H27N7O14P2 in the cytosol. Pyrroline-5-carboxylate reductase (EC 1.5.1.2), encoded by AO090120000046.
- L-1-pyrroline-3-hydroxy-5-carboxylate_C5H7NO3 + NADH_C21H29N7O14P2 -> trans-4-hydroxy-L-proline_C5H9NO3 + NAD(+)_C21H27N7O14P2 in the cytosol. Pyrroline-5-carboxylate reductase (EC 1.5.1.2), encoded by AO090012000119.
- L-1-pyrroline-3-hydroxy-5-carboxylate_C5H7NO3 + NADPH_C21H30N7O17P3 -> NADP(+)_C21H28N7O17P3 + trans-4-hydroxy-L-proline_C5H9NO3 in the cytosol. Pyrroline-5-carboxylate reductase (EC 1.5.1.2), encoded by AO090206000124.
- L-1-pyrroline-3-hydroxy-5-carboxylate_C5H7NO3 + NADPH_C21H30N7O17P3 -> NADP(+)_C21H28N7O17P3 + trans-4-hydroxy-L-proline_C5H9NO3 in the cytosol. Pyrroline-5-carboxylate reductase (EC 1.5.1.2), encoded by AO090005000035.
- L-1-pyrroline-3-hydroxy-5-carboxylate_C5H7NO3 + NADPH_C21H30N7O17P3 -> NADP(+)_C21H28N7O17P3 + trans-4-hydroxy-L-proline_C5H9NO3 in the cytosol. Pyrroline-5-carboxylate reductase (EC 1.5.1.2), encoded by AO090120000046.
- trans-4-hydroxy-L-proline_C5H9NO3 + NAD(+)_C21H27N7O14P2 -> L-1-pyrroline-3-hydroxy-5-carboxylate_C5H7NO3 + NADH_C21H29N7O14P2 in the mitochondria. Delta-1-Pyrroline-5-carboxylate dehydrogenase (EC 1.5.1.12), encoded by AO090206000121.
- trans-4-hydroxy-L-proline_C5H9NO3 + NAD(+)_C21H27N7O14P2 -> L-1-pyrroline-3-hydroxy-5-carboxylate_C5H7NO3 + NADH_C21H29N7O14P2 in the mitochondria. Delta-1-Pyrroline-5-carboxylate dehydrogenase (EC 1.5.1.12), encoded by AO090012000606.
- trans-4-hydroxy-L-proline_C5H9NO3 + NAD(+)_C21H27N7O14P2 -> L-1-pyrroline-3-hydroxy-5-carboxylate_C5H7NO3 + NADH_C21H29N7O14P2 in the mitochondria. Delta-1-Pyrroline-5-carboxylate dehydrogenase (EC 1.5.1.12), encoded by AO090005000037.
- trans-4-hydroxy-L-proline_C5H9NO3 + NAD(+)_C21H27N7O14P2 -> L-1-pyrroline-3-hydroxy-5-carboxylate_C5H7NO3 + NADH_C21H29N7O14P2 in the mitochondria. Delta-1-Pyrroline-5-carboxylate dehydrogenase (EC 1.5.1.12), encoded by AO090001000549.
- L-glutamate 5-semialdehyde_C5H9NO3 <-> H2O_H2O + (S)-1-pyrroline-5-carboxylate_C5H7NO2 in the mitochondria. Spontaneous conversion, no gene assigned.
- L-proline_C5H9NO2 + FAD_C27H33N9O15P2 -> FADH2_C27H35N9O15P2 + (S)-1-pyrroline-5-carboxylate_C5H7NO2 in the mitochondria. Proline dehydrogenase (EC 1.5.99.8), encoded by AO090001000550.
- ATP_C10H16N5O13P3 + N-acetyl-L-glutamate_C7H11NO5 -> ADP_C10H15N5O10P2 + N-acetyl-L-gamma-glutamyl phosphate_C7H12NO8P in the mitochondria. Acetylglutamate kinase (EC 2.7.2.8), encoded by ZY111420.
- N-acetyl-L-gamma-glutamyl phosphate_C7H12NO8P + NADPH_C21H30N7O17P3 -> NADP(+)_C21H28N7O17P3 + phosphate_H3O4P + N-acetyl-L-glutamate 5-semialdehyde_C7H11NO4 in the mitochondria. N-acetyl-y-glutamyl-phosphate reductase (EC 1.2.1.38), encoded by Chr4_SC012_1076984-1077358.
- NADP(+)_C21H28N7O17P3 + L-glutamate 5-semialdehyde_C5H9NO3 -> NADPH_C21H30N7O17P3 + L-glutamate_C5H9NO4 in the mitochondria. Delta-1-Pyrroline-5-carboxylate dehydrogenase (EC 1.5.1.12), encoded by AO090012000606.
- acetyl-CoA_C23H38N7O17P3S + L-glutamate_C5H9NO4 -> coenzyme A_C21H36N7O16P3S + N-acetyl-L-glutamate_C7H11NO5 in the mitochondria. N-acetylglutamate synthase (EC 2.3.1.1), encoded by AO090701000729.
- ATP_C10H16N5O13P3 + N-acetyl-L-glutamate_C7H11NO5 -> ADP_C10H15N5O10P2 + N-acetyl-L-gamma-glutamyl phosphate_C7H12NO8P in the mitochondria. Acetylglutamate kinase (EC 2.7.2.8), encoded by AO090026000498.
- ATP_C10H16N5O13P3 + N-acetyl-L-glutamate_C7H11NO5 -> ADP_C10H15N5O10P2 + N-acetyl-L-gamma-glutamyl phosphate_C7H12NO8P in the mitochondria. Acetylglutamate kinase (EC 2.7.2.8), encoded by AO090026000149.
- ATP_C10H16N5O13P3 + N-acetyl-L-glutamate_C7H11NO5 -> ADP_C10H15N5O10P2 + N-acetyl-L-gamma-glutamyl phosphate_C7H12NO8P in the mitochondria. Acetylglutamate kinase (EC 2.7.2.8), encoded by ZY086694.
- N2-acetyl-L-ornithine_C7H14N2O3 + L-glutamate_C5H9NO4 -> L-ornithine_C5H12N2O2 + N-acetyl-L-glutamate_C7H11NO5 in the mitochondria. N-acetylglutamate synthase (EC 2.3.1.35), encoded by AO090701000729.
- L-ornithine_C5H12N2O2 -> putrescine_C4H12N2 + CO2_CO2 in the mitochondria. Ornithine decarboxylase (EC 4.1.1.17), encoded by AO090026000097.
- L-ornithine_C5H12N2O2 -> putrescine_C4H12N2 + CO2_CO2 in the mitochondria. Ornithine decarboxylase (EC 4.1.1.17), encoded by AO090701000513.
- L-ornithine_C5H12N2O2 + carbamoyl phosphate_CH4NO5P -> phosphate_H3O4P + L-citrulline_C6H13N3O3 in the mitochondria. Ornithine carbamoyltransferase (EC 2.1.3.3), encoded by AO090023000856.
- N-acetyl-L-glutamate 5-semialdehyde_C7H11NO4 + L-glutamate_C5H9NO4 -> N2-acetyl-L-ornithine_C7H14N2O3 + 2-oxoglutarate_C5H6O5 in the mitochondria. Acetylornithine aminotransferase (EC 2.6.1.11), encoded by AO090026000394.
- NADP(+)_C21H28N7O17P3 + L-glutamate 5-semialdehyde_C5H9NO3 -> NADPH_C21H30N7O17P3 + L-glutamate_C5H9NO4 in the mitochondria. Delta-1-Pyrroline-5-carboxylate dehydrogenase (EC 1.5.1.12), encoded by AO090005000037.
- NADP(+)_C21H28N7O17P3 + L-glutamate 5-semialdehyde_C5H9NO3 -> NADPH_C21H30N7O17P3 + L-glutamate_C5H9NO4 in the mitochondria. Delta-1-Pyrroline-5-carboxylate dehydrogenase (EC 1.5.1.12), encoded by AO090206000121.
- NADP(+)_C21H28N7O17P3 + L-glutamate 5-semialdehyde_C5H9NO3 -> NADPH_C21H30N7O17P3 + L-glutamate_C5H9NO4 in the mitochondria. Delta-1-Pyrroline-5-carboxylate dehydrogenase (EC 1.5.1.12), encoded by AO090001000549.
- (S)-1-pyrroline-5-carboxylate_C5H7NO2 + NADPH_C21H30N7O17P3 -> NADP(+)_C21H28N7O17P3 + L-proline_C5H9NO2 in the cytosol. Pyrroline-5-carboxylate reductase (EC 1.5.1.2), encoded by AO090206000124.
- L-proline_C5H9NO2 -> D-proline_C5H9NO2 in the cytosol. Proline racemase (EC 5.1.1.4), encoded by AO090010000012.
- transfer RNA + ATP_C10H16N5O13P3 + L-proline_C5H9NO2 -> AMP_C10H14N5O7P + L-prolyl-tRNA(Pro) + diphosphate_H4O7P2 in the cytosol. Prolyl-tRNA synthetase (EC 6.1.1.15), encoded by AO090012000200.
- L-aspartate_C4H7NO4 + ATP_C10H16N5O13P3 + L-citrulline_C6H13N3O3 <-> AMP_C10H14N5O7P + N-(L-arginino)succinate_C10H18N4O6 + diphosphate_H4O7P2 in the cytosol. Argininosuccinate synthase (EC 6.3.4.5), encoded by AO090023000395.
- N-(L-arginino)succinate_C10H18N4O6 <-> L-arginine_C6H14N4O2 + fumarate_C4H4O4 in the cytosol. Argininosuccinate lyase (EC 4.3.2.1), encoded by AO090020000418.
- hydrogen_H2 + oxygen + L-arginine_C6H14N4O2 + NADPH_C21H30N7O17P3 -> oxidonitrate_NO + NADP(+)_C21H28N7O17P3 + L-citrulline_C6H13N3O3 in the cytosol. Nitric-oxide synthase (EC 1.14.13.39), encoded by AO090138000170.
- transfer RNA + ATP_C10H16N5O13P3 + L-arginine_C6H14N4O2 -> AMP_C10H14N5O7P + L-arginyl-tRNA(Arg) + diphosphate_H4O7P2 in the cytosol. Arginyl-tRNA synthetase (EC 6.1.1.19), encoded by AO090026000140.
- L-arginine_C6H14N4O2 -> L-ornithine_C5H12N2O2 + urea_CH4N2O in the cytosol. Arginase (EC 3.5.3.1), encoded by AO090011000557.
- L-ornithine_C5H12N2O2 + 2-oxoglutarate_C5H6O5 -> L-glutamate 5-semialdehyde_C5H9NO3 + L-glutamate_C5H9NO4 in the cytosol. Ornithine aminotransferase (EC 2.6.1.13), encoded by AO090023000628.
- L-glutamate_C5H9NO4 + ATP_C10H16N5O13P3 -> D-alpha-glutamyl phosphate_C5H10NO7P + ADP_C10H15N5O10P2 in the cytosol. Glutamate 5-kinase (EC 2.7.2.11), encoded by AO090011000935.
- D-alpha-glutamyl phosphate_C5H10NO7P + NADPH_C21H30N7O17P3 -> phosphate_H3O4P + L-glutamate 5-semialdehyde_C5H9NO3 + NADP(+)_C21H28N7O17P3 in the cytosol. Gamma-glutamyl phosphate reductase (EC 1.2.1.41), encoded by AO090011000955.
- L-glutamate 5-semialdehyde_C5H9NO3 <-> H2O_H2O + (S)-1-pyrroline-5-carboxylate_C5H7NO2 in the cytosol. Spontaneous conversion, no gene assigned.
- H2O_H2O + agmatine_C5H14N4 -> putrescine_C4H12N2 + urea_CH4N2O in the cytosol. Agmatinase (EC 3.5.3.11), encoded by (AO090001000694 and AO090120000455) and AO090701000422.
- H2O_H2O + N2-acetyl-L-ornithine_C7H14N2O3 -> L-ornithine_C5H12N2O2 + acetate_C2H4O2 in the cytosol. Acetylornithine deacetylase (EC 3.5.1.16), encoded by AO090003000058.
- L-ornithine_C5H12N2O2 + 2-oxoglutarate_C5H6O5 -> L-glutamate 5-semialdehyde_C5H9NO3 + L-glutamate_C5H9NO4 in the cytosol. Ornithine aminotransferase (EC 2.6.1.13), encoded by AO090023000546.
- L-ornithine_C5H12N2O2 -> putrescine_C4H12N2 + CO2_CO2 in the cytosol. Ornithine decarboxylase (EC 4.1.1.17), encoded by AO090038000189.
- L-ornithine_C5H12N2O2 -> putrescine_C4H12N2 + CO2_CO2 in the cytosol. Ornithine decarboxylase (EC 4.1.1.17), encoded by AO090023000771.
- L-ornithine_C5H12N2O2 -> putrescine_C4H12N2 + CO2_CO2 in the cytosol. Ornithine decarboxylase (EC 4.1.1.17), encoded by AO090026000380.
- H2O_H2O + N2-acetyl-L-ornithine_C7H14N2O3 -> L-ornithine_C5H12N2O2 + acetate_C2H4O2 in the cytosol. Acetylornithine deacetylase (EC 3.5.1.16), encoded by AO090005001109.
- H2O_H2O + N2-acetyl-L-ornithine_C7H14N2O3 -> L-ornithine_C5H12N2O2 + acetate_C2H4O2 in the cytosol. Acetylornithine deacetylase (EC 3.5.1.16), encoded by AO090005001108.
- (S)-1-pyrroline-5-carboxylate_C5H7NO2 + NADPH_C21H30N7O17P3 -> NADP(+)_C21H28N7O17P3 + L-proline_C5H9NO2 in the cytosol. Pyrroline-5-carboxylate reductase (EC 1.5.1.2), encoded by AO090120000046.
- transfer RNA + ATP_C10H16N5O13P3 + L-proline_C5H9NO2 -> AMP_C10H14N5O7P + L-prolyl-tRNA(Pro) + diphosphate_H4O7P2 in the cytosol. Prolyl-tRNA synthetase (EC 6.1.1.15), encoded by AO090038000342.
- L-proline_C5H9NO2 -> D-proline_C5H9NO2 in the cytosol. Proline racemase (EC 5.1.1.4), encoded by AO090010000067.
- L-proline_C5H9NO2 -> D-proline_C5H9NO2 in the cytosol. Proline racemase (EC 5.1.1.4), encoded by AO090103000370.
- oxygen + 2-oxoglutarate_C5H6O5 + L-proline_C5H9NO2 -> trans-4-hydroxy-L-proline_C5H9NO3 + succinate_C4H6O4 + CO2_CO2 in the cytosol. Proline hydroxylase (EC 1.14.11.2), encoded by AO090003000761.
- (S)-1-pyrroline-5-carboxylate_C5H7NO2 + NADPH_C21H30N7O17P3 -> NADP(+)_C21H28N7O17P3 + L-proline_C5H9NO2 in the cytosol. Pyrroline-5-carboxylate reductase (EC 1.5.1.2), encoded by AO090012000119.
- (S)-1-pyrroline-5-carboxylate_C5H7NO2 + NADPH_C21H30N7O17P3 -> NADP(+)_C21H28N7O17P3 + L-proline_C5H9NO2 in the cytosol. Pyrroline-5-carboxylate reductase (EC 1.5.1.2), encoded by AO090005000035.
- L-arginine_C6H14N4O2 -> agmatine_C5H14N4 + CO2_CO2 in the cytosol. Arginine decarboxylase (EC 4.1.1.19), no gene assigned.
- L-arginine_C6H14N4O2 -> L-ornithine_C5H12N2O2 + urea_CH4N2O in the cytosol. Arginase (EC 3.5.3.1), encoded by AO090003000697.